Possible Homo sapiens genes, matched automatically to the figure's text: CD4, IRF3, TLR3, TLR7

Caption: Acute myocarditis can result from an overt immune response to exposure to cardiotropic pathogens, and cardiac damage can be due to the production of inflammatory cytokines of innate and adaptive immune systems. On one hand, although transitory, dsRNAs produced during the replication cycle of CVB3 can bind TLR-3 or TLR-7 and promote inflammatory response through the activation of NFkB. On the other, dsRNAs can mediate viral clearance by degrading the viral genome by activating IRF-3 / IRF-7 pathways. Various innate immune cell types, such as γδ T cells, NK-T cells and mast cells, can influence the disease-outcome. While γδ T cells and mast cells promote cardiac damage, NK-T cells can dampen such a response. Exposure to environmental microbes that carry mimicry sequences for cardiac antigens can lead to the generation of pathogenic cross-reactive T cell and antibody responses. Nonetheless, once cardiac damage sets in, intracellular proteins (e.g., Myhc-α) that were previously invisible to the immune system can be released as a result of epitope spreading, leading to their uptake by APCs (e.g., DCs) and inducing CD4 T cell responses. Alternatively, APCs can engulf infected cardiomyocytes and induce both CD4 and/or CD8 T cell responses via cross-priming. Upon activation, antigen-sensitized CD4 T cells secrete Th1 and Th17 cytokines that favor heart autoimmunity by activating macrophages and promoting neutrophil infiltration, thereby aggravating cardiac damage while providing help to CD8 T cells and B cells via cytokines and chemokines. CD8 T cells can contribute to myocarditis in two ways: 1) secretion of cytokines similar to those secreted by CD4 T cells with identical consequences; and 2) killing of cardiomyocytes infected with cardiotropic pathogens (e.g., CVB3) via MHC class I-dependent pathway. In the meantime, pathogen-specific T cells, neutralizing antibodies and antiviral cytokines such as IFN-α, IFN-β can be generated, which facilitate elimination of the microbe. Nonetheless, the newly generated cardiac-reactive CD4 and CD8 T cells can persist and contribute to chronic inflammation. In these scenarios, however, presence of efficient Treg cells can dampen autoimmune responses, as they are highly critical for maintenance of self-tolerance.
Paper: Intricacies of cardiac damage in coxsackievirus B3 infection: Implications for therapy. Chandirasegaran Massilamany, et al. Int J Cardiol. ;177(2):330-339. PMC4403007, F3
Pathway figure: Intricacies of cardiac damage in coxsackievirus B3 infection: Implications for therapy
